1-26:0-2-18:3-phosphatidylserine (cpd25251) in ModelSEED biochemistry

formula C50H91NO10P, charge -1, mass 897.0; SMILES CC/C=C\C/C=C\C/C=C\CCCCCCCC(=O)O[C@H](COC(=O)CCCCCCCCCCCCCCCCCCCCCCCCC)COP(=O)([O-])OC[C@H]([NH3+])C(=O)[O-]; InChIKey FPFDKLNCDGPEJK-PCNRASAISA-M

Synonyms: 1-hexacosanoyl-2-(9Z,12Z,15Z-octadecatrienoyl)-sn-glycero-3-phosphoserine; 26:0-18:3-PS; phosphatidyl-L-serine (1-26:0-2-18:3)

MetaCyc CPD-8413

Formed in:
- H2O [inside] + ATP [inside] + 1-26:0-2-18:3-phosphatidylserine [inside] => ADP [inside] + Phosphate [inside] + H+ [inside] + 1-26:0-2-18:3-phosphatidylserine [outside] (rxn18341, EC 3.6.3.1)